TRNA-queuosine biosynthesis in Parvibaculum lavamentivorans (strain DS-1 / DSM 13023 / NCIMB 13966)

Class: tRNA modification

Member: S-adenosylmethionine:tRNA ribosyltransferase-isomerase, gene queA (Plav_3053), UniProt A7HXM7, EC 2.4.99.17
  7-aminomethyl-7-carbaguanosine(34) in tRNA + S-adenosyl-L-methionine = epoxyqueuosine(34) in tRNA + adenine + L-methionine + 2 H(+) [RHEA:32155]
  Location: Cytoplasm
  Function: Transfers and isomerizes the ribose moiety from AdoMet to the 7-aminomethyl group of 7-deazaguanine (preQ1-tRNA) to give epoxyqueuosine (oQ-tRNA).
  Evidence for the pathway: by sequence model
Member: NADPH-dependent 7-cyano-7-deazaguanine reductase, gene queF (Plav_3151), UniProt A7HXX4, EC 1.7.1.13
  7-aminomethyl-7-carbaguanine + 2 NADP(+) = 7-cyano-7-carbaguanine + 2 NADPH + 3 H(+) [RHEA:13409]
  Location: Cytoplasm
  Function: Catalyzes the NADPH-dependent reduction of 7-cyano-7-deazaguanine (preQ0) to 7-aminomethyl-7-deazaguanine (preQ1).
  Evidence for the pathway: by sequence model
